Candidate Mus musculus genes, from OCR of the figure and alias matching: ci, Bdnf, Tnf

Caption: Potential BDNF-dependent and BDNF-independent mechanisms of pain in uninjured and injured spinal cord. (a) In the absence of SCI, BDNF-mediated effects contribute to pain. Constitutive increases in BDNF and TrkB expression activate MAPK/ERK and PLC-PKC kinase pathways, which in turn leads to transcription of pain genes and posttranslational modifications (e.g., phosphorylation of glutamate receptors). (b) In the acute stage of SCI, both BDNF and TrkB levels are decreased in the spinal cord dorsal horn []. However, during this stage, MAPK/ERK pathways could be activated by BDNF-independent mechanisms, presumably an alternate pathway such as the TNFα pathway (both TNFα and TNR1 expressions are upregulated by SCI []). A decrease in KCC2 by SCI which alters GABA-mediated chloride function is likely to also contribute to pain after SCI. (c) During the chronic stage of injury, pERK levels are increased [, ], which may result from increases in both BDNF-TrkB signaling and TNFα-TNFR signaling. Activation of these pathways could consequently increase kinase activity and the transition of pain genes. Overall, we propose that although BDNF may not necessarily initiate pain-producing pathway after SCI, it is likely to contribute to pain hypersensitivity during the chronic stages of injury.
Paper: Spinal Plasticity and Behavior: BDNF-Induced Neuromodulation in Uninjured and Injured Spinal Cord. Sandra M. Garraway, et al. Neural Plast. 2016;2016:9857201. PMC5046018, Figure 8
Pathway figure: BDNF-dependent and BDNF-independent mechanisms of pain in uninjured and injured spinal cord
